A KEGG organism pathway
Organism: Homo sapiens (human) (Eukaryotes > Animals > Mammals > Primates)

Interactions and regulation
- Acetylcholine activates CHRM1 group (CHRM1, CHRM2, CHRM3, CHRM4, CHRM5).
- L-Adrenaline/L-Noradrenaline activates ADRA1D group (ADRA1D, ADRA1B, ADRA1A, ADRA2A, ADRA2B, ADRA2C, ADRB1, ADRB2, ADRB3).
- Dopamine activates DRD1 group (DRD1, DRD2, DRD3, DRD4, DRD5).
- GHRL activates GHSR.
- KISS1 activates KISS1R.
- POMC activates MC1R group (MC1R, MC2R, MC3R, MC4R, MC5R).
- CTSG group (CTSG, F2, GZMA, PLG, PRSS1, PRSS2, PRSS3) activates F2R group (F2R, F2RL1, F2RL2, PARD3, F2RL3).
- UTS2/UTS2B activates UTS2R.
- AVP activates AVPR1A/AVPR1B/AVPR2.
- Anandamide/2-Arachidonoylglycerol activates CNR1/CNR2.
- 2-Acetyl-1-alkyl-sn-glycero-3-phosphocholine activates PTAFR.
- ADM group (ADM, IAPP, CALCA, CALCB, ADM2) activates CALCRL/CALCR.
- UCN3 group (UCN3, CRH, UCN, UCN2) activates CRHR1/CRHR2.
- Calcitonin activates CALCRL/CALCR.
- PATE3 group (PATE3, LYPD6, LYPD6B, PATE1, PATE2, PATE4, SLURP2, SLURP1, LYNX1) activates CHRNA1 group (CHRNA1, CHRNA2, CHRNA3, CHRNA4, CHRNA5, CHRNA7, CHRNB1, CHRNB2, CHRNB3, CHRNB4, CHRND, CHRNE, CHRNG, CHRNA9, CHRNA10, CHRNA6).
- N-Acetylaspartylglutamate activates GRIN3A group (GRIN3A, GRIN3B, GRIN1, GRIN2A, GRIN2B, GRIN2C, GRIN2D).
- 4-Aminobutanoate activates GABRR3 group (GABRR3, GABRA1, GABRA2, GABRA3, GABRA4, GABRA5, GABRA6, GABRB1, GABRB2, GABRB3, GABRD, GABRE, GABRG1, GABRG2, GABRG3, GABRP, GABRR1, GABRR2, GABRQ).
- Acetylcholine activates CHRNA1 group.
- Serotonin activates HTR1A group (HTR1A, HTR1B, HTR1D, HTR1E, HTR1F, HTR2A, HTR2B, HTR2C, HTR4, HTR5A, HTR6, HTR7).
- Histamine activates HRH3 group (HRH3, HRH1, HRH2, HRH4).
- Tyramine/Tryptamine/Octopamine activates TAAR9 group (TAAR9, TAAR1, TAAR6, TAAR8, TAAR5, TAAR2).
- MLN activates MLNR.
- NMU/NMS activates NMUR1/NMUR2.
- NPVF/NPFF activates NPFFR2/NPFFR1.
- PRLH activates PRLHR.
- PMCH activates MCHR1/MCHR2.
- GNRH1/GNRH2 activates GNRHR.
- TRH activates TRHR.
- GIP activates GIPR.
- GCG activates GCGR.
- GCG activates GLP1R/GLP2R.
- ATP/UTP/ADP activates P2RX2 group (P2RX2, P2RX1, P2RX3, P2RX4, P2RX5, P2RX7, P2RX6).
- L-Glutamate activates GRIN3B group (GRIN3A, GRIN3B, GRIA1, GRIA2, GRIA3, GRIA4, GRID1, GRID2, GRIK1, GRIK2, GRIK3, GRIK4, GRIK5, GRIN1, GRIN2A, GRIN2B, GRIN2C, GRIN2D).
- L-Aspartate activates GRIN3B group.
- L-Cysteate activates GRIN3B group.
- L-Homocysteic acid activates GRIN3B group.
- APELA activates APLNR.
- AGT activates AGTR1/AGTR2.
- APLN activates APLNR.
- NPY/PPY/PYY activates NPY4R2 group (NPY4R2, GPR83, NPY1R, NPY2R, NPY5R, NPY4R).
- NPB/NPW activates NPBWR1/NPBWR2.
- NPS activates NPSR1.
- CGA/FSHB activates FSHR.
- CGA/LHB activates LHCGR.
- CGA/TSHB activates TSHR.
- GPHB5/GPHA2 activates TSHR.
- Melatonin activates MTNR1A/MTNR1B/GPR50.
- 1-Acyl-sn-glycerol 3-phosphate activates LPAR1 group (LPAR1, LPAR3, LPAR4, LPAR2).
- GHRH activates GHRHR.
- PTH2/PTH activates PTH1R/PTH2R.
- ADCYAP1 activates ADCYAP1R1.
- Glycine activates GLRA1 group (GLRA1, GLRA2, GLRB, GLRA3).
- beta-Alanine activates GLRA1 group.
- Taurine activates GLRA1 group.
- N-Arachidonyldopamine activates TRPV1.
- GRP/NMB activates GRPR/NMBR/BRS3.
- KNG1 activates BDKRB1/BDKRB2.
- C3 activates C3AR1.
- Bombesin activates GRPR/NMBR/BRS3.
- NTS activates NTSR2/NTSR1.
- PDYN group (PDYN, PENK, PNOC, POMC) activates OPRD1 group (OPRD1, OPRK1, OPRL1, OPRM1).
- QRFP activates QRFPR.
- Morphine activates OPRD1 group.
- Endomorphin-1/Endomorphin-2 activates OPRD1 group.
- Prostaglandin D2 activates PTGDR.
- Prostaglandin E2 activates PTGER1 group (PTGER1, PTGER2, PTGER3, PTGER4).
- Sphingosine 1-phosphate/Sphinganine 1-phosphate activates S1PR1 group (S1PR1, S1PR3, S1PR5, S1PR4, S1PR2).
- Leukotriene B4 activates LTB4R/LTB4R2.
- SCT activates SCTR.
- VIP activates VIPR1/VIPR2.
- N-Oleoyldopamine activates TRPV1.
- Anandamide activates TRPV1.
- Porphyrin activates TSPO.
- Palmitoylethanolamide activates TRPV1.
- C5 activates C5AR1.
- CCK activates CCKAR/CCKBR.
- VGF activates C3AR1.
- Lipoxin A4 activates FPR1/FPR2/FPR3.
- OXT activates OXTR.
- CORT/SST activates SSTR1 group (SSTR1, SSTR2, SSTR3, SSTR4, SSTR5).
- HCRT activates HCRTR1/HCRTR2.
- Prostaglandin F2alpha activates PTGFR.
- Prostaglandin I2 activates PTGIR.
- Thromboxane A2 activates TBXA2R.
- AGT activates MAS1.
- INSL5 group (INSL5, RLN3, INSL3, RLN1, RLN2) activates RXFP2 group (RXFP2, RXFP4, RXFP3, RXFP1).
- L-Glutamate/L-Aspartate/L-Cysteate activates GRM1 group (GRM1, GRM2, GRM3, GRM4, GRM5, GRM6, GRM7, GRM8).
- CSH1 group (CSH1, CSH2, GH1, GH2) activates GHR.
- Cortisol activates NR3C1.
- Triiodothyronine/Thyroxine activates THRA/THRB.
- EDN1/EDN2/EDN3 activates EDNRA/EDNRB.
- GAL/GALP activates GALR1/GALR3/GALR2.
- SPX activates GALR1/GALR3/GALR2.
- TAC4/TAC1 activates TACR1.
- TAC1 activates TACR2.
- TAC3 activates TACR3.
- Adenosine activates ADORA1 group (ADORA1, ADORA2A, ADORA2B, ADORA3).
- ATP/UTP/ADP activates LPAR6 group (LPAR6, P2RY10, LPAR4, GPR35, P2RY8, P2RY1, P2RY2, P2RY4, P2RY6, P2RY11, P2RY13, P2RY14).
- Leukotriene C4/Leukotriene D4/Leukotriene E4 activates CYSLTR1/CYSLTR2.
- 4-Aminobutanoate activates GPR156/GABBR1/GABBR2.
- LEP activates LEPR.
- PRL activates PRLR.
- Progesterone activates PGRMC2/PGRMC1.
- Progesterone activates PAQR9/PAQR6.
- Progesterone activates the complex of PGRMC2/PGRMC1 + TMEM97.

Genes
- PATE3 (100169851): prostate and testis expressed 3 [K25370]
- INSL5 (10022): insulin like 5 [K22001]
- APELA (100506013): apelin receptor early endogenous ligand [K25355]
- NPY4R2 (100996758): neuropeptide Y receptor Y4-2 [K04204, K04206]
- LPAR6 (10161): lysophosphatidic acid receptor 6 [K04273]
- CALCRL (10203): calcitonin receptor like receptor [K04577]
- NMUR1 (10316): neuromedin U receptor 1 [K05052]
- PGRMC2 (10424): progesterone receptor membrane component 2 [K17278]
- CYSLTR1 (10800): cysteinyl leukotriene receptor 1 [K04322]
- CGA (1081): glycoprotein hormones, alpha polypeptide [K08522]
- PGRMC1 (10857): progesterone receptor membrane component 1 [K17278]
- NMU (10874): neuromedin U [K05249]
- NPFFR2 (10886): neuropeptide FF receptor 2 [K08375]
- GPR83 (10888): G protein-coupled receptor 83 [K04210]
- UTS2 (10911): urotensin 2 [K05248]
- OGFR (11054): opioid growth factor receptor [K27951]
- HRH3 (11255): histamine receptor H3 [K04151]
- CHRM1 (1128): cholinergic receptor muscarinic 1 [K04129]
- CHRM2 (1129): cholinergic receptor muscarinic 2 [K04130]
- PTH2 (113091): parathyroid hormone 2 [K23143]
- CHRM3 (1131): cholinergic receptor muscarinic 3 [K04131]
- CHRM4 (1132): cholinergic receptor muscarinic 4 [K04132]
- CHRM5 (1133): cholinergic receptor muscarinic 5 [K04133]
- CHRNA1 (1134): cholinergic receptor nicotinic alpha 1 subunit [K04803]
- CHRNA2 (1135): cholinergic receptor nicotinic alpha 2 subunit [K04804]
- CHRNA3 (1136): cholinergic receptor nicotinic alpha 3 subunit [K04805]
- CHRNA4 (1137): cholinergic receptor nicotinic alpha 4 subunit [K04806]
- CHRNA5 (1138): cholinergic receptor nicotinic alpha 5 subunit [K04807]
- CHRNA7 (1139): cholinergic receptor nicotinic alpha 7 subunit [K04809]
- CHRNB1 (1140): cholinergic receptor nicotinic beta 1 subunit [K04812]
- CHRNB2 (1141): cholinergic receptor nicotinic beta 2 subunit [K04813]
- UCN3 (114131): urocortin 3 [K05257]
- CHRNB3 (1142): cholinergic receptor nicotinic beta 3 subunit [K04814]
- CHRNB4 (1143): cholinergic receptor nicotinic beta 4 subunit [K04815]
- CHRND (1144): cholinergic receptor nicotinic delta subunit [K04816]
- CHRNE (1145): cholinergic receptor nicotinic epsilon subunit [K04817]
- CHRNG (1146): cholinergic receptor nicotinic gamma subunit [K04818]
- ADCYAP1 (116): adenylate cyclase activating polypeptide 1 [K05262]
- GRIN3A (116443): glutamate ionotropic receptor NMDA type subunit 3A [K05213]
- GRIN3B (116444): glutamate ionotropic receptor NMDA type subunit 3B [K05214]
- ADCYAP1R1 (117): ADCYAP receptor type I [K04587]
- RLN3 (117579): relaxin 3 [K22000]
- RXFP2 (122042): relaxin family peptide receptor 2 [K04307]
- GPHB5 (122876): glycoprotein hormone subunit beta 5 [K25484]
- LTB4R (1241): leukotriene B4 receptor [K04296]
- CNR1 (1268): cannabinoid receptor 1 [K04277]
- CNR2 (1269): cannabinoid receptor 2 [K04278]
- NMS (129521): neuromedin S [K25690]
- LYPD6 (130574): LY6/PLAUR domain containing 6 [K25367]
- LYPD6B (130576): LY6/PLAUR domain containing 6B [K25368]
- CORT (1325): cortistatin [K05238]
- ADM (133): adrenomedullin [K12333]
- ADORA1 (134): adenosine A1 receptor [K04265]
- TAAR9 (134860): trace amine associated receptor 9 [K05051]
- TAAR1 (134864): trace amine associated receptor 1 [K05051]
- ADORA2A (135): adenosine A2a receptor [K04266]
- ADORA2B (136): adenosine A2b receptor [K04267]
- CRH (1392): corticotropin releasing hormone [K05256]
- CRHR1 (1394): corticotropin releasing hormone receptor 1 [K04578]
- CRHR2 (1395): corticotropin releasing hormone receptor 2 [K04579]
- ADORA3 (140): adenosine A3 receptor [K04268]
- CSH1 (1442): chorionic somatomammotropin hormone 1 [K05438]
- CSH2 (1443): chorionic somatomammotropin hormone 2 [K05438]
- CSHL1 (1444): chorionic somatomammotropin hormone like 1 [K05438]
- ADRA1D (146): adrenoceptor alpha 1D [K04137]
- ADRA1B (147): adrenoceptor alpha 1B [K04136]
- ADRA1A (148): adrenoceptor alpha 1A [K04135]
- ADRA2A (150): adrenoceptor alpha 2A [K04138]
- ADRA2B (151): adrenoceptor alpha 2B [K04139]
- CTSG (1511): cathepsin G [K01319; EC 3.4.21.20]
- ADRA2C (152): adrenoceptor alpha 2C [K04140]
- ADRB1 (153): adrenoceptor beta 1 [K04141]
- ADRB2 (154): adrenoceptor beta 2 [K04142]
- ADRB3 (155): adrenoceptor beta 3 [K04143]
- PATE1 (160065): prostate and testis expressed 1 [K25370]
- GPR156 (165829): G protein-coupled receptor 156 [K04617]
- GPHA2 (170589): glycoprotein hormone subunit alpha 2 [K25483]
- DRD1 (1812): dopamine receptor D1 [K04144]
- DRD2 (1813): dopamine receptor D2 [K04145]
- DRD3 (1814): dopamine receptor D3 [K04146]
- DRD4 (1815): dopamine receptor D4 [K04147]
- DRD5 (1816): dopamine receptor D5 [K05840]
- AGT (183): angiotensinogen [K09821]
- AGTR1 (185): angiotensin II receptor type 1 [K04166]
- AGTR2 (186): angiotensin II receptor type 2 [K04167]
- APLNR (187): apelin receptor [K04174]
- S1PR1 (1901): sphingosine-1-phosphate receptor 1 [K04288]
- LPAR1 (1902): lysophosphatidic acid receptor 1 [K04289]
- S1PR3 (1903): sphingosine-1-phosphate receptor 3 [K04290]
- EDN1 (1906): endothelin 1 [K16366]
- EDN2 (1907): endothelin 2 [K16367]
- EDN3 (1908): endothelin 3 [K05227]
- EDNRA (1909): endothelin receptor type A [K04197]
- EDNRB (1910): endothelin receptor type B [K04198]
- GABRR3 (200959): gamma-aminobutyric acid type A receptor subunit rho3 [K05190]
- F2 (2147): coagulation factor II, thrombin [K01313; EC 3.4.21.5]
- F2R (2149): coagulation factor II thrombin receptor [K03914]
- F2RL1 (2150): F2R like trypsin receptor 1 [K04234]
- F2RL2 (2151): coagulation factor II thrombin receptor like 2 [K04235]
- TSPO2 (222642): translocator protein 2 [K28974]
- P2RX2 (22953): purinergic receptor P2X 2 [K05216]
- LPAR3 (23566): lysophosphatidic acid receptor 3 [K04294]
- FPR1 (2357): formyl peptide receptor 1 [K04172]
- FPR2 (2358): formyl peptide receptor 2 [K04173]
- FPR3 (2359): formyl peptide receptor 3 [K04173]
- NTSR2 (23620): neurotensin receptor 2 [K04212]
- FSHB (2488): follicle stimulating hormone subunit beta [K05250]
- FSHR (2492): follicle stimulating hormone receptor [K04247]
- GABBR1 (2550): gamma-aminobutyric acid type B receptor subunit 1 [K04615]
- TAC4 (255061): tachykinin precursor 4 [K05241]
- GABRA1 (2554): gamma-aminobutyric acid type A receptor subunit alpha1 [K05175]
- GABRA2 (2555): gamma-aminobutyric acid type A receptor subunit alpha2 [K05175]
- GABRA3 (2556): gamma-aminobutyric acid type A receptor subunit alpha3 [K05175]
- GABRA4 (2557): gamma-aminobutyric acid type A receptor subunit alpha4 [K05175]
- GABRA5 (2558): gamma-aminobutyric acid type A receptor subunit alpha5 [K05175]
- GABRA6 (2559): gamma-aminobutyric acid type A receptor subunit alpha6 [K05175]
- GABRB1 (2560): gamma-aminobutyric acid type A receptor subunit beta1 [K05181]
- GABRB2 (2561): gamma-aminobutyric acid type A receptor subunit beta2 [K05181]
- GABRB3 (2562): gamma-aminobutyric acid type A receptor subunit beta3 [K05181]
- GABRD (2563): gamma-aminobutyric acid type A receptor subunit delta [K05184]
- GABRE (2564): gamma-aminobutyric acid type A receptor subunit epsilon [K05185]
- GABRG1 (2565): gamma-aminobutyric acid type A receptor subunit gamma1 [K05186]
- GABRG2 (2566): gamma-aminobutyric acid type A receptor subunit gamma2 [K05186]
- GABRG3 (2567): gamma-aminobutyric acid type A receptor subunit gamma3 [K05186]
- GABRP (2568): gamma-aminobutyric acid type A receptor subunit pi [K05189]
- GABRR1 (2569): gamma-aminobutyric acid type A receptor subunit rho1 [K05190]
- NPB (256933): neuropeptide B [K05267]
- GABRR2 (2570): gamma-aminobutyric acid type A receptor subunit rho2 [K05190]
- UTS2B (257313): urotensin 2B [K24267]
- GALR1 (2587): galanin receptor 1 [K04230]
- GCG (2641): glucagon [K05259]
- GCGR (2642): glucagon receptor [K04583]
- GH1 (2688): growth hormone 1 [K05438]
- GH2 (2689): growth hormone 2 [K05438]
- GHR (2690): growth hormone receptor [K05080]
- GHRH (2691): growth hormone releasing hormone [K05260]
- GHRHR (2692): growth hormone releasing hormone receptor [K04584]
- GHSR (2693): growth hormone secretagogue receptor [K04284]
- GIP (2695): gastric inhibitory polypeptide [K05258]
- GIPR (2696): gastric inhibitory polypeptide receptor [K04580]
- P2RY10 (27334): P2Y receptor family member 10 [K04274]
- TMEM97 (27346): transmembrane protein 97 [K26171]
- GLP1R (2740): glucagon like peptide 1 receptor [K04581]
- GLRA1 (2741): glycine receptor alpha 1 [K05193]
- GLRA2 (2742): glycine receptor alpha 2 [K05194]
- GLRB (2743): glycine receptor beta [K05196]
- GNRH1 (2796): gonadotropin releasing hormone 1 [K05252]
- GNRH2 (2797): gonadotropin releasing hormone 2 [K05252]
- GNRHR (2798): gonadotropin releasing hormone receptor [K04280]
- NPBWR1 (2831): neuropeptides B and W receptor 1 [K05268]
- NPBWR2 (2832): neuropeptides B and W receptor 2 [K08377]
- PRLHR (2834): prolactin releasing hormone receptor [K04314]
- UTS2R (2837): urotensin 2 receptor [K04241]
- NPW (283869): neuropeptide W [K23141]
- LPAR4 (2846): lysophosphatidic acid receptor 4 [K04275]
- MCHR1 (2847): melanin concentrating hormone receptor 1 [K04320]
- GPR35 (2859): G protein-coupled receptor 35 [K04276]
- MLNR (2862): motilin receptor [K05266]
- P2RY8 (286530): P2Y receptor family member 8 [K08386]
- GRIA1 (2890): glutamate ionotropic receptor AMPA type subunit 1 [K05197]
- GRIA2 (2891): glutamate ionotropic receptor AMPA type subunit 2 [K05198]
- GRIA3 (2892): glutamate ionotropic receptor AMPA type subunit 3 [K05199]
- GRIA4 (2893): glutamate ionotropic receptor AMPA type subunit 4 [K05200]
- GRID1 (2894): glutamate ionotropic receptor delta type subunit 1 [K05206]
- GRID2 (2895): glutamate ionotropic receptor delta type subunit 2 [K05207]
- GRIK1 (2897): glutamate ionotropic receptor kainate type subunit 1 [K05201]
- GRIK2 (2898): glutamate ionotropic receptor kainate type subunit 2 [K05202]
- GRIK3 (2899): glutamate ionotropic receptor kainate type subunit 3 [K05203]
- GRIK4 (2900): glutamate ionotropic receptor kainate type subunit 4 [K05204]
- GRIK5 (2901): glutamate ionotropic receptor kainate type subunit 5 [K05205]
- GRIN1 (2902): glutamate ionotropic receptor NMDA type subunit 1 [K05208]
- GRIN2A (2903): glutamate ionotropic receptor NMDA type subunit 2A [K05209]
- GRIN2B (2904): glutamate ionotropic receptor NMDA type subunit 2B [K05210]
- GRIN2C (2905): glutamate ionotropic receptor NMDA type subunit 2C [K05211]
- GRIN2D (2906): glutamate ionotropic receptor NMDA type subunit 2D [K05212]
- NR3C1 (2908): nuclear receptor subfamily 3 group C member 1 [K05771]
- GRM1 (2911): glutamate metabotropic receptor 1 [K04603]
- GRM2 (2912): glutamate metabotropic receptor 2 [K04605]
- GRM3 (2913): glutamate metabotropic receptor 3 [K04605, K04606]
- GRM4 (2914): glutamate metabotropic receptor 4 [K04607]
- GRM5 (2915): glutamate metabotropic receptor 5 [K04604]
- GRM6 (2916): glutamate metabotropic receptor 6 [K04608]
- GRM7 (2917): glutamate metabotropic receptor 7 [K04608, K04609]
- GRM8 (2918): glutamate metabotropic receptor 8 [K04608, K04610]
- GRP (2922): gastrin releasing peptide [K05224]
- GRPR (2925): gastrin releasing peptide receptor [K04169]
- GZMA (3001): granzyme A [K01352; EC 3.4.21.78]
- HCRT (3060): hypocretin neuropeptide precursor [K05246]
- HCRTR1 (3061): hypocretin receptor 1 [K04238]
- HCRTR2 (3062): hypocretin receptor 2 [K04239]
- TAAR6 (319100): trace amine associated receptor 6 [K05051]
- HRH1 (3269): histamine receptor H1 [K04149]
- HRH2 (3274): histamine receptor H2 [K04150]
- HTR1A (3350): 5-hydroxytryptamine receptor 1A [K04153]
- HTR1B (3351): 5-hydroxytryptamine receptor 1B [K04153]
- HTR1D (3352): 5-hydroxytryptamine receptor 1D [K04153]
- HTR1E (3354): 5-hydroxytryptamine receptor 1E [K04153]
- HTR1F (3355): 5-hydroxytryptamine receptor 1F [K04153]
- HTR2A (3356): 5-hydroxytryptamine receptor 2A [K04157]
- HTR2B (3357): 5-hydroxytryptamine receptor 2B [K04157]
- HTR2C (3358): 5-hydroxytryptamine receptor 2C [K04157]
- HTR4 (3360): 5-hydroxytryptamine receptor 4 [K04160]
- HTR5A (3361): 5-hydroxytryptamine receptor 5A [K04161]
- HTR6 (3362): 5-hydroxytryptamine receptor 6 [K04162]
- HTR7 (3363): 5-hydroxytryptamine receptor 7 [K04163]
- IAPP (3375): islet amyloid polypeptide [K08039]
- RXFP4 (339403): relaxin family peptide/INSL5 receptor 4 [K08398]
- PAQR9 (344838): progestin and adipoQ receptor family member 9 [K26170]
- QRFP (347148): pyroglutamylated RFamide peptide [K25693]
- INSL3 (3640): insulin like 3 [K21999]
- KISS1 (3814): KiSS-1 metastasis suppressor [K23140]
- KNG1 (3827): kininogen 1 [K03898]
- NPSR1 (387129): neuropeptide S receptor 1 [K08376]
- LEP (3952): leptin [K05424]
- LEPR (3953): leptin receptor [K05062]
- LHB (3972): luteinizing hormone subunit beta [K08521]
- LHCGR (3973): luteinizing hormone/choriogonadotropin receptor [K04248]
- PATE2 (399967): prostate and testis expressed 2 [K25370]
- PATE4 (399968): prostate and testis expressed 4 [K25370]
- MAS1 (4142): MAS1 proto-oncogene, G protein-coupled receptor [K04303]
- MC1R (4157): melanocortin 1 receptor [K04199]
- MC2R (4158): melanocortin 2 receptor [K04200]
- MC3R (4159): melanocortin 3 receptor [K04201]
- MC4R (4160): melanocortin 4 receptor [K04202]
- MC5R (4161): melanocortin 5 receptor [K04203]
- MLN (4295): motilin [K05265]
- SLURP2 (432355): secreted LY6/PLAUR domain containing 2 [K23682]
- MTNR1A (4543): melatonin receptor 1A [K04285]
- MTNR1B (4544): melatonin receptor 1B [K04286]
- NMB (4828): neuromedin B [K05223]
- NMBR (4829): neuromedin B receptor [K04168]
- NPY (4852): neuropeptide Y [K05232]
- NPY1R (4886): neuropeptide Y receptor Y1 [K04204]
- NPY2R (4887): neuropeptide Y receptor Y2 [K04205]
- NPY5R (4889): neuropeptide Y receptor Y5 [K04207]
- NTS (4922): neurotensin [K05235]
- NTSR1 (4923): neurotensin receptor 1 [K04211]
- OPRD1 (4985): opioid receptor delta 1 [K04213]
- OPRK1 (4986): opioid receptor kappa 1 [K04214]
- OPRL1 (4987): opioid related nociceptin receptor 1 [K04216]
- OPRM1 (4988): opioid receptor mu 1 [K04215]
- OXT (5020): oxytocin/neurophysin I prepropeptide [K05243]
- OXTR (5021): oxytocin receptor [K04229]
- P2RX1 (5023): purinergic receptor P2X 1 [K05215]
- P2RX3 (5024): purinergic receptor P2X 3 [K05217]
- P2RX4 (5025): purinergic receptor P2X 4 [K05218]
- P2RX5 (5026): purinergic receptor P2X 5 [K05219]
- P2RX7 (5027): purinergic receptor P2X 7 [K05220]
- P2RY1 (5028): purinergic receptor P2Y1 [K04270]
- P2RY2 (5029): purinergic receptor P2Y2 [K04269]
- P2RY4 (5030): pyrimidinergic receptor P2Y4 [K04271]
- P2RY6 (5031): pyrimidinergic receptor P2Y6 [K04272]
- P2RY11 (5032): purinergic receptor P2Y11 [K08387]
- PRLH (51052): prolactin releasing hormone [K05269]
- GAL (51083): galanin and GMAP prepropeptide [K05244]
- RXFP3 (51289): relaxin family peptide receptor 3 [K08397]
- PDYN (5173): prodynorphin [K15840]
- GHRL (51738): ghrelin and obestatin prepropeptide [K05254]
- PENK (5179): proenkephalin [K18832]
- PLG (5340): plasminogen [K01315; EC 3.4.21.7]
- S1PR5 (53637): sphingosine-1-phosphate receptor 5 [K04295]
- PMCH (5367): pro-melanin concentrating hormone [K05229]
- PNOC (5368): prepronociceptin [K25696]
- P2RY13 (53829): purinergic receptor P2Y13 [K08388]
- POMC (5443): proopiomelanocortin [K05228]
- AVP (551): arginine vasopressin [K05242]
- AVPR1A (552): arginine vasopressin receptor 1A [K04226]
- AVPR1B (553): arginine vasopressin receptor 1B [K04227]
- PPY (5539): pancreatic polypeptide [K05234]
- AVPR2 (554): arginine vasopressin receptor 2 [K04228]
- NPY4R (5540): neuropeptide Y receptor Y4 [K04204, K04206]
- CHRNA9 (55584): cholinergic receptor nicotinic alpha 9 subunit [K04810]
- GABRQ (55879): gamma-aminobutyric acid type A receptor subunit theta [K05192]
- PRL (5617): prolactin [K05439]
- PRLR (5618): prolactin receptor [K05081]
- LTB4R2 (56413): leukotriene B4 receptor 2 [K04297]
- PRSS1 (5644): serine protease 1 [K01312; EC 3.4.21.4]
- PRSS2 (5645): serine protease 2 [K01312; EC 3.4.21.4]
- PRSS3 (5646): serine protease 3 [K01312; EC 3.4.21.4]
- NMUR2 (56923): neuromedin U receptor 2 [K05053]
- PYY (5697): peptide YY [K05233]
- CHRNA10 (57053): cholinergic receptor nicotinic alpha 10 subunit [K04811]
- CYSLTR2 (57105): cysteinyl leukotriene receptor 2 [K04323]
- SLURP1 (57152): secreted LY6/PLAUR domain containing 1 [K23681]
- PTAFR (5724): platelet activating factor receptor [K04279]
- PTGDR (5729): prostaglandin D2 receptor [K04332]
- PTGER1 (5731): prostaglandin E receptor 1 [K04258]
- PTGER2 (5732): prostaglandin E receptor 2 [K04259]
- PTGER3 (5733): prostaglandin E receptor 3 [K04260]
- PTGER4 (5734): prostaglandin E receptor 4 [K04261]
- PTGFR (5737): prostaglandin F receptor [K04262]
- PTGIR (5739): prostaglandin I2 receptor [K04263]
- PTH (5741): parathyroid hormone [K05261]
- PTH1R (5745): parathyroid hormone 1 receptor [K04585]
- PTH2R (5746): parathyroid hormone 2 receptor [K04586]
- HRH4 (59340): histamine receptor H4 [K04152]
- RXFP1 (59350): relaxin family peptide receptor 1 [K04306]
- NPS (594857): neuropeptide S [K25691]
- RLN1 (6013): relaxin 1 [K21998]
- RLN2 (6019): relaxin 2 [K21998]
- BDKRB1 (623): bradykinin receptor B1 [K03915]
- BDKRB2 (624): bradykinin receptor B2 [K03916]
- SCT (6343): secretin [K05263]
- SCTR (6344): secretin receptor [K04588]
- NPFFR1 (64106): neuropeptide FF receptor 1 [K04240]
- NPVF (64111): neuropeptide VF precursor [K25692]
- LYNX1 (66004): Ly6/neurotoxin 1 [K25369]
- SST (6750): somatostatin [K05237]
- SSTR1 (6751): somatostatin receptor 1 [K04217]
- SSTR2 (6752): somatostatin receptor 2 [K04218]
- SSTR3 (6753): somatostatin receptor 3 [K04219]
- SSTR4 (6754): somatostatin receptor 4 [K04220]
- SSTR5 (6755): somatostatin receptor 5 [K04221]
- BRS3 (680): bombesin receptor subtype 3 [K04170]
- TAC1 (6863): tachykinin precursor 1 [K05239]
- TACR2 (6865): tachykinin receptor 2 [K04223]
- TAC3 (6866): tachykinin precursor 3 [K05240]
- TACR1 (6869): tachykinin receptor 1 [K04222]
- TACR3 (6870): tachykinin receptor 3 [K04224]
- TBXA2R (6915): thromboxane A2 receptor [K04264]
- TSPO (706): translocator protein [K05770]
- THRA (7067): thyroid hormone receptor alpha [K05547]
- THRB (7068): thyroid hormone receptor beta [K08362]
- C3 (718): complement C3 [K03990]
- C3AR1 (719): complement C3a receptor 1 [K04009]
- TRH (7200): thyrotropin releasing hormone [K05253]
- TRHR (7201): thyrotropin releasing hormone receptor [K04282]
- TSHB (7252): thyroid stimulating hormone subunit beta [K05251]
- TSHR (7253): thyroid stimulating hormone receptor [K04249]
- C5 (727): complement C5 [K03994]
- C5AR1 (728): complement C5a receptor 1 [K04010]
- UCN (7349): urocortin [K23142]
- VGF (7425): VGF nerve growth factor inducible [K25695]
- VIP (7432): vasoactive intestinal peptide [K05264]
- VIPR1 (7433): vasoactive intestinal peptide receptor 1 [K04589]
- VIPR2 (7434): vasoactive intestinal peptide receptor 2 [K04590]
- TRPV1 (7442): transient receptor potential cation channel subfamily V member 1 [K05222]
- CALCA (796): calcitonin related polypeptide alpha [K12332]
- OGFRL1 (79627): opioid growth factor receptor like 1 [K27951]
- CALCB (797): calcitonin related polypeptide beta [K12332]
- CALCR (799): calcitonin receptor [K04576]
- ADM2 (79924): adrenomedullin 2 [K25343]
- PAQR6 (79957): progestin and adipoQ receptor family member 6 [K26169]
- GLRA3 (8001): glycine receptor alpha 3 [K05195]
- SPX (80763): spexin hormone [K25694]
- TAAR8 (83551): trace amine associated receptor 8 [K05051]
- QRFPR (84109): pyroglutamylated RFamide peptide receptor [K08378]
- MCHR2 (84539): melanin concentrating hormone receptor 2 [K05054]
- KISS1R (84634): KISS1 receptor [K08374]
- GALR3 (8484): galanin receptor 3 [K04232]
- GALP (85569): galanin like peptide [K25482]
- NPFF (8620): neuropeptide FF-amide peptide precursor [K05247]
- S1PR4 (8698): sphingosine-1-phosphate receptor 4 [K04293]
- GALR2 (8811): galanin receptor 2 [K04231]
- CCK (885): cholecystokinin [K05226]
- CCKAR (886): cholecystokinin A receptor [K04194]
- APLN (8862): apelin [K05225]
- CCKBR (887): cholecystokinin B receptor [K04195]
- CHRNA6 (8973): cholinergic receptor nicotinic alpha 6 subunit [K04808]
- CHRFAM7A (89832): CHRNA7 (exons 5-10) and FAM7A (exons A-E) fusion [K04809]
- F2RL3 (9002): F2R like thrombin or trypsin receptor 3 [K04236]
- UCN2 (90226): urocortin 2 [K05257]
- TAAR5 (9038): trace amine associated receptor 5 [K05051]
- P2RX6 (9127): purinergic receptor P2X 6 [K05221]
- LPAR2 (9170): lysophosphatidic acid receptor 2 [K04291]
- GPR50 (9248): G protein-coupled receptor 50 [K04287]
- TAAR2 (9287): trace amine associated receptor 2 [K05051]
- S1PR2 (9294): sphingosine-1-phosphate receptor 2 [K04292]
- GLP2R (9340): glucagon like peptide 2 receptor [K04582]
- GABBR2 (9568): gamma-aminobutyric acid type B receptor subunit 2 [K04615]
- P2RY14 (9934): purinergic receptor P2Y14 [K04299]

Compounds on the reference map, across all species
ATP; ADP; UDP; L-Glutamate; Glycine; L-Aspartate; UTP; beta-Alanine; Adenosine; Taurine; 4-Aminobutanoate; Histamine; Tryptamine; Progesterone; Tyramine; L-Cysteate; L-Noradrenaline; Prostaglandin E2; Prostaglandin F2alpha; 1-Acyl-sn-glycerol 3-phosphate; Prostaglandin D2; Cortisol; Serotonin; L-Adrenaline; Sphinganine 1-phosphate; Prostaglandin I2; Morphine; Melatonin; Thyroxine; Acetylcholine; Leukotriene B4; Leukotriene C4; Thromboxane A2; Triiodothyronine; Dopamine; Octopamine; 2-Acetyl-1-alkyl-sn-glycero-3-phosphocholine; Porphyrin; Leukotriene D4; Leukotriene E4; Sphingosine 1-phosphate; Lipoxin A4; Calcitonin; Anandamide; N-Acetylaspartylglutamate; N-Arachidonyldopamine; N-Oleoyldopamine; 2-Arachidonoylglycerol; Endomorphin-1; Endomorphin-2; Bombesin; L-Homocysteic acid; Palmitoylethanolamide

This pathway is Neuroactive ligand-receptor interaction - Homo sapiens (human).
KEGG pathway hsa04080
Class: Environmental Information Processing > Signaling molecules and interaction
